ZDB-PUB-180904-2 enabled by mid1ip1b Drer
GO-CAM causal activity model. Organism: Danio rerio.

Activities:
1. gamma-tubulin complex binding, enabled by mid1ip1b [PMID 30174135]
   occurs in: epithelial cell [PMID 30174135]
   part of: microtubule organizing center localization [PMID 30174135]
2. activity of mid1ip1b [PMID 30174135]
   is causally upstream of or within, positive effect (+) step 3 (epithelial tube formation) [PMID 30174135]
3. epithelial tube formation
   results in formation of anatomical entity: fourth ventricle [PMID 30174135]
4. activity of mid1ip1b [PMID 30174135]
   is causally upstream of or within, positive effect (+) step 5 (epithelial tube formation) [PMID 30174135]
5. epithelial tube formation
   results in formation of anatomical entity: tectal ventricle [PMID 30174135]
6. activity of mid1ip1b [PMID 30174135]
   is causally upstream of or within, positive effect (+) step 7 (epithelial tube formation) [PMID 30174135]
7. epithelial tube formation
   results in formation of anatomical entity: pronephric duct [PMID 30174135]
8. activity of mid1ip1b [PMID 30174135]
   is causally upstream of or within, positive effect (+) step 9 (epithelial tube formation) [PMID 30174135]
9. epithelial tube formation
   results in formation of anatomical entity: gut [PMID 30174135]
10. activity of mid1ip1b [PMID 30174135]
   is causally upstream of or within, positive effect (+) step 11 (epithelial tube formation) [PMID 30174135]
11. epithelial tube formation
   results in formation of anatomical entity: pancreatic duct

Gene products: mid1ip1b